Complex: PhnGHIJKL complex
Organism: Escherichia coli K-12
Complex Portal accession: CPX-1929
Also called: alpha-D-ribose 1-methylphosphonate 5-triphosphate synthase complex; alpha-D-ribose 1-methylphosphonate 5-phosphate C-P-lyase complex; C-P lyase complex; carbon-phosphorus lyase complex

Formed from components of the phn operon in gram-negative bacteria that facilitates the internalization and degradation of organophosphonates. Carbon-phosphorous lyase (CP lyase) and alpha-D-ribose 1-methylphosphonate 5-triphosphate synthase activites have been attributed to at least the PhnG, PhnH, PhnI, PhnJ, PhnK and PhnL components of the Phn operon. It is unclear which of the subunits are absolutely necessary for each activity. PhnG, PhnH, PhnI and PhnL have alpha-D-ribose 1-methylphosphonate 5-triphosphate synthase activity and PhnJ has alpha-D-ribose 1-methylphosphonate 5-phosphate C-P-lyase activity in vitro. However, PhnJ can only be isolated in a complex of at least PhnG, PhnH, PhnI, PhnJ and PhnK but this complex is catalytically inactive, possibly because it lacks PhnL.

Properties: Suggested stoichiometry: (PhnG)4(PhnH)2(PhnI)2(PhnJ)2(PhnK).

Gene Ontology: organic phosphonate metabolic process (GO:0019634); organic phosphonate transport (GO:0015716); carbon phosphorus lyase activity (GO:0018835); alpha-D-ribose 1-methylphosphonate 5-triphosphate synthase activity (GO:0061693); alpha-D-ribose 1-methylphosphonate 5-triphosphate synthase complex (GO:0061694); carbon phosphorus lyase complex (GO:1904176)

Components:
- phnK (Putative phosphonates utilization ATP-binding protein PhnK, UniProt P16678)
- phnL (Alpha-D-ribose 1-methylphosphonate 5-triphosphate synthase subunit PhnL, UniProt P16679)
- phnG (Alpha-D-ribose 1-methylphosphonate 5-triphosphate synthase subunit PhnG, UniProt P16685)
- phnH (Alpha-D-ribose 1-methylphosphonate 5-triphosphate synthase subunit PhnH, UniProt P16686)
- phnI (Alpha-D-ribose 1-methylphosphonate 5-triphosphate synthase subunit PhnI, UniProt P16687)
- phnJ (Alpha-D-ribose 1-methylphosphonate 5-phosphate C-P lyase, UniProt P16688)

PDB structures: 2fsu
Evidence: physical interaction evidence used in manual assertion (ECO:0000353); intact:EBI-10818149
References: PMID 22089136, PMID 23830682, PMID 21705661